Relations of Homo sapiens MN1 in Comparative Toxicogenomics Database, through Pathway Commons
This database curates links between chemicals and genes. Its gene-to-gene pairs are inferred by rule, often only because both genes are linked to the same chemical, so the cited papers may not show a direct effect.

MN1 has its expression controlled by AGT; ESR2 [PMID 19059307]; NOG [PMID 27188386]; PPARA [PMID 19710929]; TGFB1 [PMID 30165855].
MN1 is affected by 17beta-estradiol [PMID 30165855]; Licochalcone B [PMID 33647349]; S-(1,2-dichlorovinyl)-L-cysteine [PMID 33725128]; Zinc deficiency [PMID 18593933]; acrylamide [PMID 32763439]; actinomycin D [PMID 15890672]; aflatoxin B1 [PMID 27153756, 30157460]; all-trans-retinoic acid [PMID 21934132]; benzo[a]pyrene [PMID 20106945, 27901495, 30157460]; benzo[e]pyrene [PMID 30157460]; bisphenol A [PMID 31601247]; cadmium atom [PMID 35301059]; calcitriol [PMID 15890672, 16002434]; cisplatin [PMID 27392435]; cyclosporin A [PMID 27989131]; diazinon [PMID 22964155]; dioxygen [PMID 26516004]; dorsomorphin [PMID 27188386]; doxorubicin [PMID 29803840]; fonofos [PMID 22847954]; formaldehyde [PMID 20655997]; methapyrilene [PMID 30157460]; methylarsonous acid [PMID 23487506]; methylmercury chloride [PMID 23179753, 26272509, 27188386]; parathion [PMID 22847954].
MN1 is affected by pirinixic acid [PMID 19710929]; quercetin [PMID 21632981]; raloxifene hydrochloride [PMID 19059307]; silicon dioxide [PMID 25895662]; sunitinib [PMID 31533062]; tamoxifen [PMID 19059307]; terbufos [PMID 22847954]; trichostatin A [PMID 24935251]; triclosan [PMID 30510588]; troglitazone [PMID 19140230]; valproic acid [PMID 23179753, 24935251, 25979313, 26272509, 27188386, 28001369]; valsartan [PMID 19225232]; vorinostat [PMID 27188386].